geraniol (part 1 of 3)
Rattus norvegicus, Comparative Toxicogenomics Database, MeSH C007836

Geraniol results in increased expression of protein:
- Hmox1, Nfe2l2 (PMID 28334550)
- Bcl2 (PMID 21445532)

Geraniol results in increased expression of mRNA:
- Il6, Tnf (PMID 28358702)

Geraniol results in increased activity of protein:
- Cat (PMID 24752916)

Geraniol results in decreased activity of protein:
- Gsr (PMID 28817314)

Interactions in context:
- geraniol inhibits the reaction [Fructose results in decreased expression of ABCC2 mRNA] (PMID 31005848)
- geraniol inhibits the reaction [Fructose results in decreased expression of ABCC2 protein] (PMID 31005848)
- geraniol inhibits the reaction [Acrylamide results in increased activity of ACHE protein] (PMID 25199698)
- geraniol inhibits the reaction [Streptozocin results in increased activity of ACHE protein] (PMID 24752916)
- geraniol inhibits the reaction [[Methionine deficiency co-treated with Choline deficiency] results in increased expression of ACTA2 mRNA] (PMID 26695085)
- geraniol inhibits the reaction [Fructose results in decreased secretion of ADIPOQ protein] (PMID 25679220)
- geraniol promotes the reaction [Streptozocin results in decreased expression of ADIPOQ protein] (PMID 28178614)
- geraniol inhibits the reaction [Fructose results in increased expression of AGER protein] (PMID 25679220)
- geraniol inhibits the reaction [Doxorubicin results in increased expression of BAX mRNA] (PMID 34343525)
- geraniol inhibits the reaction [Doxorubicin results in decreased expression of BCL2 mRNA] (PMID 34343525)
- geraniol inhibits the reaction [Isoproterenol results in decreased expression of BCL2L1 mRNA] (PMID 35608392)
- geraniol inhibits the reaction [[Methionine deficiency co-treated with Choline deficiency] results in decreased expression of BCL2L1 protein] (PMID 26695085)
- [camphene co-treated with geraniol] inhibits the reaction [nimesulide results in increased cleavage of CASP3 protein] (PMID 22509279)
- geraniol inhibits the reaction [2-Acetylaminofluorene results in increased expression of CASP3 protein] (PMID 26364502)
- geraniol inhibits the reaction [Doxorubicin results in increased cleavage of CASP3 protein] (PMID 34343525)
- geraniol inhibits the reaction [[ferric nitrilotriacetate co-treated with Diethylnitrosamine] results in decreased cleavage of and results in decreased expression of CASP3 protein] (PMID 21907755)
- geraniol inhibits the reaction [[ferric nitrilotriacetate co-treated with Diethylnitrosamine] results in decreased expression of CASP3 mRNA] (PMID 21907755)
- geraniol inhibits the reaction [[Methionine deficiency co-treated with Choline deficiency] results in increased activity of CASP3 protein] (PMID 26695085)
- geraniol inhibits the reaction [Trinitrobenzenesulfonic Acid results in increased expression of CASP3 protein] (PMID 26165751)
- geraniol inhibits the reaction [[ferric nitrilotriacetate co-treated with Diethylnitrosamine] results in decreased cleavage of and results in decreased expression of CASP8 protein] (PMID 21907755)
- geraniol inhibits the reaction [[ferric nitrilotriacetate co-treated with Diethylnitrosamine] results in decreased expression of CASP8 mRNA] (PMID 21907755)
- [camphene co-treated with geraniol] inhibits the reaction [nimesulide results in increased cleavage of CASP9 protein] (PMID 22509279)
- geraniol inhibits the reaction [2-Acetylaminofluorene results in increased expression of CASP9 protein] (PMID 26364502)
- geraniol inhibits the reaction [Doxorubicin results in increased cleavage of CASP9 protein] (PMID 34343525)
- geraniol inhibits the reaction [[ferric nitrilotriacetate co-treated with Diethylnitrosamine] results in decreased cleavage of and results in decreased expression of CASP9 protein] (PMID 21907755)
- geraniol inhibits the reaction [[ferric nitrilotriacetate co-treated with Diethylnitrosamine] results in decreased expression of CASP9 mRNA] (PMID 21907755)
- geraniol inhibits the reaction [[Methionine deficiency co-treated with Choline deficiency] results in increased activity of CASP9 protein] (PMID 26695085)
- geraniol inhibits the reaction [2-Acetylaminofluorene results in decreased activity of CAT protein] (PMID 26364502)
- geraniol inhibits the reaction [ferric nitrilotriacetate results in decreased activity of CAT protein] (PMID 21907755)
- geraniol inhibits the reaction [Isoproterenol results in decreased activity of CAT protein] (PMID 35608392)
- geraniol inhibits the reaction [Isoproterenol results in decreased expression of CAT mRNA] (PMID 35608392)
- geraniol inhibits the reaction [Streptozocin results in decreased activity of CAT protein] (PMID 24752916, 28178614)
- geraniol inhibits the reaction [Methylnitronitrosoguanidine results in decreased expression of CDH1 protein] (PMID 28428697)
- geraniol inhibits the reaction [Doxorubicin results in increased activity of CKM protein] (PMID 34343525)
- geraniol inhibits the reaction [[Methionine deficiency co-treated with Choline deficiency] results in increased expression of COL1A1 mRNA] (PMID 26695085)
- geraniol inhibits the reaction [Isoproterenol results in increased expression of CRP protein] (PMID 35608392)
- geraniol inhibits the reaction [Methylnitronitrosoguanidine results in increased expression of CTNNB1 mRNA] (PMID 28428697)
- geraniol inhibits the reaction [Trinitrobenzenesulfonic Acid results in increased expression of CTNNB1 mRNA] (PMID 26165751)
- geraniol inhibits the reaction [Trinitrobenzenesulfonic Acid results in increased expression of CTNNB1 protein] (PMID 26165751)
- geraniol inhibits the reaction [4-Nitroquinoline-1-oxide results in increased activity of CTSD protein] (PMID 23499697)
- geraniol inhibits the reaction [4-Nitroquinoline-1-oxide results in increased activity of CYB5A protein] (PMID 23499697)
- geraniol inhibits the reaction [[Methionine deficiency co-treated with Choline deficiency] results in increased expression of CYP2E1 protein] (PMID 26695085)
- geraniol promotes the reaction [[Methionine deficiency co-treated with Choline deficiency] results in decreased expression of FASN mRNA] (PMID 26695085)
- geraniol inhibits the reaction [Streptozocin results in decreased activity of G6PD protein] (PMID 28330423)
- geraniol inhibits the reaction [Doxorubicin results in increased activity of GOT1 protein] (PMID 34343525)
- geraniol inhibits the reaction [Doxorubicin results in increased activity of GPT protein] (PMID 34343525)
- [camphene co-treated with geraniol] inhibits the reaction [nimesulide results in decreased expression of GPX1 mRNA] (PMID 22509279)
- geraniol inhibits the reaction [Trinitrobenzenesulfonic Acid results in increased expression of GSK3B protein] (PMID 26165751)
- [camphene co-treated with geraniol] inhibits the reaction [nimesulide results in decreased activity of GSR protein] (PMID 22509279)
- [camphene co-treated with geraniol] inhibits the reaction [nimesulide results in decreased expression of GSR mRNA] (PMID 22509279)
- geraniol inhibits the reaction [2-Acetylaminofluorene results in decreased activity of GSR protein] (PMID 26364502)
- geraniol inhibits the reaction [Streptozocin affects the activity of GSR protein] (PMID 24752916)
- geraniol inhibits the reaction [Diethylnitrosamine results in increased expression of GSTP1 protein] (PMID 27046949)
- geraniol inhibits the reaction [[ferric nitrilotriacetate co-treated with Diethylnitrosamine] results in increased expression of HAVCR1 mRNA] (PMID 21907755)
- geraniol inhibits the reaction [[ferric nitrilotriacetate co-treated with Diethylnitrosamine] results in increased expression of HAVCR1 protein] (PMID 21907755)
- geraniol inhibits the reaction [Fructose promotes the reaction [Glucose binds to HBB protein]] (PMID 25679220)
- geraniol promotes the reaction [Doxorubicin results in increased expression of HMOX1 mRNA] (PMID 34343525)
- geraniol promotes the reaction [Doxorubicin results in increased expression of HMOX1 protein] (PMID 34343525)
- geraniol inhibits the reaction [Trinitrobenzenesulfonic Acid results in increased expression of ICAM1 protein] (PMID 26165751)
- geraniol inhibits the reaction [Doxorubicin results in increased expression of IL18 protein] (PMID 34343525)
- geraniol inhibits the reaction [4-Nitroquinoline-1-oxide results in increased expression of IL1B protein] (PMID 28397014)
- geraniol inhibits the reaction [Doxorubicin results in increased expression of IL1B protein] (PMID 34343525)
- geraniol inhibits the reaction [Fructose results in increased expression of IL1B protein] (PMID 31005848)
- geraniol inhibits the reaction [Fructose results in increased secretion of IL1B protein] (PMID 25679220)
- geraniol inhibits the reaction [Trinitrobenzenesulfonic Acid results in increased expression of IL1B protein] (PMID 26165751)
- geraniol inhibits the reaction [Fructose results in increased expression of IL6 protein] (PMID 31005848)
- geraniol inhibits the reaction [Isoproterenol results in increased expression of IL6 protein] (PMID 35608392)
- geraniol inhibits the reaction [[Methionine deficiency co-treated with Choline deficiency] results in increased expression of IL6 protein] (PMID 26695085)
- geraniol inhibits the reaction [Streptozocin results in decreased expression of and results in decreased secretion of INS1 protein] (PMID 28330423)
- geraniol inhibits the reaction [Methylnitronitrosoguanidine results in increased expression of KRAS mRNA] (PMID 28428697)
- geraniol inhibits the reaction [Methylnitronitrosoguanidine results in increased expression of MAP2K1 mRNA] (PMID 28428697)
- geraniol inhibits the reaction [Isoproterenol results in increased expression of MAPK3 mRNA] (PMID 35608392)
- geraniol inhibits the reaction [Isoproterenol results in increased phosphorylation of MAPK3 protein] (PMID 35608392)
- geraniol inhibits the reaction [Isoproterenol results in increased expression of MAPK8 mRNA] (PMID 35608392)
- geraniol inhibits the reaction [Isoproterenol results in increased phosphorylation of MAPK8 protein] (PMID 35608392)
- geraniol inhibits the reaction [Isoproterenol results in increased expression of MMP2 mRNA] (PMID 35608392)
- geraniol inhibits the reaction [Isoproterenol results in increased expression of MMP9 mRNA] (PMID 35608392)
- geraniol inhibits the reaction [Cysteamine results in increased expression of MPO protein] (PMID 24337826)
- geraniol inhibits the reaction [Ethanol results in increased expression of MPO protein] (PMID 24337826)
- geraniol inhibits the reaction [[Oxygen deficiency co-treated with Blood Glucose deficiency] results in increased expression of MPO protein] (PMID 24337826)
- geraniol inhibits the reaction [Trinitrobenzenesulfonic Acid results in increased expression of MPO protein] (PMID 26165751)
- geraniol promotes the reaction [Doxorubicin results in increased expression of NFE2L2 mRNA] (PMID 34343525)
- geraniol promotes the reaction [Doxorubicin results in increased expression of NFE2L2 protein] (PMID 34343525)
- geraniol inhibits the reaction [[ferric nitrilotriacetate co-treated with Diethylnitrosamine] results in increased expression of NFKB1 mRNA] (PMID 21907755)
- geraniol inhibits the reaction [Trinitrobenzenesulfonic Acid results in increased expression of NFKB1 protein] (PMID 26165751)
- geraniol inhibits the reaction [Doxorubicin results in increased expression of and results in increased phosphorylation of NFKBIA protein] (PMID 34343525)
- [camphene co-treated with geraniol] inhibits the reaction [nimesulide results in increased expression of NOS2 mRNA] (PMID 22509279)
- [camphene co-treated with geraniol] inhibits the reaction [nimesulide results in increased expression of NOS2 protein] (PMID 22509279)
- geraniol inhibits the reaction [2-Acetylaminofluorene results in increased expression of NOS2 protein] (PMID 26364502)
- geraniol inhibits the reaction [4-Nitroquinoline-1-oxide results in increased expression of NOS2 protein] (PMID 28397014)
- geraniol inhibits the reaction [[Methionine deficiency co-treated with Choline deficiency] results in increased expression of NOS2 protein] (PMID 26695085)
- geraniol inhibits the reaction [4-Nitroquinoline-1-oxide results in decreased activity of NQO1 protein] (PMID 23499697)
- geraniol inhibits the reaction [Doxorubicin results in decreased expression of NQO1 protein] (PMID 34343525)
- [camphene co-treated with geraniol] inhibits the reaction [nimesulide results in increased expression of OGG1 protein] (PMID 22509279)
- geraniol inhibits the reaction [2-Acetylaminofluorene results in increased expression of PCNA protein] (PMID 26364502)
- geraniol inhibits the reaction [Diethylnitrosamine results in increased expression of PCNA protein] (PMID 27046949)
- geraniol inhibits the reaction [[ferric nitrilotriacetate co-treated with Diethylnitrosamine] results in increased expression of PCNA mRNA] (PMID 21907755)
- geraniol inhibits the reaction [[ferric nitrilotriacetate co-treated with Diethylnitrosamine] results in increased expression of PCNA protein] (PMID 21907755)
- geraniol inhibits the reaction [Methylnitronitrosoguanidine results in increased expression of PCNA protein] (PMID 28428697)
- geraniol inhibits the reaction [Methylnitronitrosoguanidine results in decreased expression of PGR protein] (PMID 28428697)
- geraniol inhibits the reaction [[Methionine deficiency co-treated with Choline deficiency] results in decreased expression of PHB1 protein] (PMID 26695085)
- geraniol inhibits the reaction [Methylnitronitrosoguanidine results in increased expression of PIK3R1 mRNA] (PMID 28428697)
- geraniol inhibits the reaction [4-Nitroquinoline-1-oxide results in increased activity of POR protein] (PMID 23499697)
- geraniol inhibits the reaction [[Methionine deficiency co-treated with Choline deficiency] results in decreased expression of PPARA mRNA] (PMID 26695085)
- geraniol inhibits the reaction [Fructose results in decreased activity of PPARG protein] (PMID 25679220)
- geraniol inhibits the reaction [Trinitrobenzenesulfonic Acid results in decreased expression of PPARG mRNA] (PMID 26165751)
- geraniol inhibits the reaction [Trinitrobenzenesulfonic Acid results in decreased expression of PPARG protein] (PMID 26165751)
- geraniol inhibits the reaction [Isoproterenol results in decreased expression of PRDX1 mRNA] (PMID 35608392)
- geraniol inhibits the reaction [Isoproterenol results in decreased expression of PRDX1 protein] (PMID 35608392)
- geraniol inhibits the reaction [Methylnitronitrosoguanidine results in decreased expression of PTEN protein] (PMID 28428697)
- geraniol inhibits the reaction [2-Acetylaminofluorene results in increased expression of PTGS2 protein] (PMID 26364502)
- geraniol inhibits the reaction [4-Nitroquinoline-1-oxide results in increased expression of PTGS2 protein] (PMID 28397014)
- geraniol inhibits the reaction [2-Acetylaminofluorene results in increased expression of RELA protein] (PMID 26364502)
- geraniol inhibits the reaction [4-Nitroquinoline-1-oxide results in increased expression of and affects the localization of RELA protein] (PMID 28397014)
- geraniol inhibits the reaction [Doxorubicin results in increased expression of RELA protein] (PMID 34343525)
- [camphene co-treated with geraniol] inhibits the reaction [nimesulide results in decreased expression of SOD1 mRNA] (PMID 22509279)
- [camphene co-treated with geraniol] inhibits the reaction [nimesulide results in decreased expression of SOD2 mRNA] (PMID 22509279)
- [camphene co-treated with geraniol] inhibits the reaction [nimesulide results in decreased expression of SOD2 protein] (PMID 22509279)
- geraniol promotes the reaction [[Methionine deficiency co-treated with Choline deficiency] results in decreased expression of SREBF1 mRNA] (PMID 26695085)
- geraniol inhibits the reaction [Methylnitronitrosoguanidine results in increased expression of TGFB1 mRNA] (PMID 28428697)
- geraniol inhibits the reaction [4-Nitroquinoline-1-oxide results in increased expression of TNF protein] (PMID 28397014)
- geraniol inhibits the reaction [Doxorubicin results in increased expression of TNF protein] (PMID 34343525)
- geraniol inhibits the reaction [Fructose results in increased secretion of TNF protein] (PMID 25679220)
- geraniol inhibits the reaction [Isoproterenol results in increased expression of TNF protein] (PMID 35608392)
- geraniol inhibits the reaction [[Methionine deficiency co-treated with Choline deficiency] results in increased expression of TNF protein] (PMID 26695085)
- geraniol inhibits the reaction [[ferric nitrilotriacetate co-treated with Diethylnitrosamine] results in increased expression of TP53 mRNA] (PMID 21907755)
- geraniol inhibits the reaction [[ferric nitrilotriacetate co-treated with Diethylnitrosamine] results in increased expression of TP53 protein] (PMID 21907755)
- geraniol inhibits the reaction [[Methionine deficiency co-treated with Choline deficiency] results in increased expression of UCP2 protein] (PMID 26695085)
- geraniol inhibits the reaction [2-Acetylaminofluorene results in increased expression of VEGFA protein] (PMID 26364502)

Effects on cell and tissue processes:
- geraniol inhibits the reaction [[4-Nitroquinoline-1-oxide results in increased positive regulation of phosphatase activity] which results in increased 5'-nucleotidase activity], in Tongue (PMID 23499697)
- geraniol inhibits the reaction [Streptozocin results in decreased aerobic electron transport chain], in Cerebellum, Mitochondria (PMID 24752916)
- [Streptozocin co-treated with geraniol] results in increased aerobic electron transport chain, in Corpus Striatum, Mitochondria (PMID 24752916)
- [geraniol results in increased positive regulation of protein serine/threonine kinase activity] which results in increased AMP-activated protein kinase activity, in Heart Ventricles, Myocytes, Cardiac, Cells, Cultured (PMID 28131760)
- [camphene co-treated with geraniol] inhibits the reaction [nimesulide affects bilirubin transport], in Serum (PMID 22509279)
- [camphene co-treated with geraniol] inhibits the reaction [[nimesulide affects bilirubin transport] which results in increased abundance of Bilirubin], in Serum (PMID 22509279)
- [geraniol results in increased negative regulation of hydrolase activity] which results in decreased carboxylic ester hydrolase activity, in Liver (PMID 28817314)
- geraniol inhibits the reaction [[Methionine deficiency co-treated with Choline deficiency] results in decreased carnitine metabolic process], in Mitochondria, Liver (PMID 26695085)
- geraniol inhibits the reaction [Fructose results in decreased cell redox homeostasis], in Liver (PMID 25679220)
- geraniol inhibits the reaction [Fructose results in decreased cell redox homeostasis], in Intestines (PMID 31005848)
- geraniol inhibits the reaction [[Fructose results in decreased cell redox homeostasis] which results in decreased abundance of Sulfhydryl Compounds], in Liver (PMID 25679220)
- geraniol inhibits the reaction [Trinitrobenzenesulfonic Acid results in decreased cell redox homeostasis], in Colon (PMID 26165751)
- geraniol inhibits the reaction [[Trinitrobenzenesulfonic Acid results in decreased cell redox homeostasis] which results in decreased abundance of Antioxidants], in Colon (PMID 26165751)
- geraniol inhibits the reaction [Fructose results in decreased cholesterol homeostasis], in Serum (PMID 25679220)
- geraniol inhibits the reaction [[Fructose results in decreased cholesterol homeostasis] which results in decreased abundance of Cholesterol, HDL], in Serum (PMID 25679220)
- geraniol inhibits the reaction [[Fructose results in decreased cholesterol homeostasis] which results in increased abundance of Cholesterol], in Serum (PMID 25679220)
- geraniol inhibits the reaction [[Methionine deficiency co-treated with Choline deficiency] results in decreased cholesterol homeostasis], in Liver (PMID 26695085)
- geraniol inhibits the reaction [[[Methionine deficiency co-treated with Choline deficiency] results in decreased cholesterol homeostasis] which results in increased abundance of Cholesterol], in Liver (PMID 26695085)
- geraniol results in increased cholesterol metabolic process, in Serum (PMID 25574396)
- [geraniol results in increased cholesterol metabolic process] which results in decreased abundance of Cholesterol, in Serum (PMID 25574396)
- geraniol inhibits the reaction [Doxorubicin results in increased creatine kinase activity], in Serum (PMID 34343525)
- geraniol inhibits the reaction [Acrylamide results in increased detection of oxidative stress], in Sciatic Nerve (PMID 25199698)
- geraniol inhibits the reaction [Acrylamide results in increased detection of oxidative stress], in Brain (PMID 25199698)
- geraniol inhibits the reaction [[4-Nitroquinoline-1-oxide results in increased positive regulation of transferase activity] which results in increased D-glutamyltransferase activity], in Tongue (PMID 23499697)
- [geraniol affects the susceptibility to lead acetate] which results in increased DNA modification, in Liver (PMID 28817314)
- [[geraniol affects the susceptibility to lead acetate] which results in increased DNA modification] which results in increased abundance of 8-Hydroxy-2'-Deoxyguanosine, in Liver (PMID 28817314)
- geraniol inhibits the reaction [Streptozocin results in increased dopamine metabolic process], in Sciatic Nerve (PMID 24752916)
- geraniol inhibits the reaction [Streptozocin results in increased dopamine metabolic process], in Corpus Striatum (PMID 24752916)
- geraniol inhibits the reaction [[Streptozocin results in increased dopamine metabolic process] which results in decreased abundance of Dopamine], in Sciatic Nerve (PMID 24752916)
- geraniol inhibits the reaction [[Streptozocin results in increased dopamine metabolic process] which results in decreased abundance of Dopamine], in Corpus Striatum (PMID 24752916)
- geraniol inhibits the reaction [Streptozocin results in increased drinking behavior] (PMID 28330423)
- geraniol inhibits the reaction [Streptozocin results in increased eating behavior] (PMID 28330423)
- [camphene co-treated with geraniol] inhibits the reaction [nimesulide results in decreased electron transport chain], in Mitochondria, Liver (PMID 22509279)
- geraniol inhibits the reaction [4-Nitroquinoline-1-oxide results in decreased eosinophil homeostasis], in Blood (PMID 28397014)
- geraniol inhibits the reaction [4-Nitroquinoline-1-oxide results in decreased erythrocyte homeostasis], in Blood (PMID 28397014)
- geraniol inhibits the reaction [Hydrogen Peroxide results in decreased fatty acid homeostasis], in Liver (PMID 28163957)
- geraniol inhibits the reaction [Hydrogen Peroxide results in decreased fatty acid homeostasis], in Serum (PMID 28163957)
- geraniol inhibits the reaction [[Hydrogen Peroxide results in decreased fatty acid homeostasis] which results in decreased abundance of Fatty Acids, Unsaturated], in Liver (PMID 28163957)
- geraniol inhibits the reaction [[Hydrogen Peroxide results in decreased fatty acid homeostasis] which results in decreased abundance of Fatty Acids, Unsaturated], in Serum (PMID 28163957)
- geraniol inhibits the reaction [[Hydrogen Peroxide results in decreased fatty acid homeostasis] which results in increased abundance of Fatty Acids], in Liver (PMID 28163957)
- geraniol inhibits the reaction [[Hydrogen Peroxide results in decreased fatty acid homeostasis] which results in increased abundance of Fatty Acids], in Serum (PMID 28163957)
- [geraniol results in decreased response to wounding] which results in decreased glial cell activation, in Spinal Cord (PMID 28334550)
- [[geraniol results in decreased response to wounding] which results in decreased glial cell activation] which results in decreased expression of GFAP protein, in Spinal Cord (PMID 28334550)
